Pathway: polypeptide chain elongation
Organism: Yersinia pestis (strain Pestoides F)

Class: Protein biosynthesis

Member: Elongation factor P, gene efp (YPDSF_3619), UniProt A4TRQ7
  Location: Cytoplasm
  Function: Involved in peptide bond synthesis. Alleviates ribosome stalling that occurs when 3 or more consecutive Pro residues or the sequence PPG is present in a protein, possibly by augmenting the peptidyl transferase activity of the ribosome. Modification of Lys-34 is required for alleviation.
  Evidence for the pathway: by sequence model
Member: Elongation factor protein EfpL, gene efpL (YPDSF_2412), UniProt A4TNC5
  Location: Cytoplasm
  Function: Involved in peptide bond synthesis. Alleviates ribosome stalling at di-proline-containing sequences; in rare cases stalled nascent peptides lacking di-Pro can also be rescued.
  Evidence for the pathway: by sequence model
